A KEGG ortholog group

Diseases:
* Cleft lip and/or cleft palate (H00516)
* Popliteal pterygium syndrome (PPS) (H00611)
* Van der Woude syndrome (H01927)

Functional classification:
* KEGG Orthology (KO) > Brite Hierarchies > Protein families: genetic information processing > Transcription factors
* KEGG Orthology (KO) > Brite Hierarchies > Protein families: signaling and cellular processes > Exosome
* Transcription factors > Eukaryotic type > Helix-turn-helix > Tryptophan clusters interferon-regulating factors
* Exosome > Exosomal proteins > Exosomal proteins of other body fluids (saliva and urine)

This ortholog is interferon regulatory factor 6.
KEGG ortholog K10154
Symbol: IRF6

Genes in model organisms:
* Homo sapiens (human): IRF6
* Mus musculus (house mouse): Irf6
* Rattus norvegicus (rat): Irf6
* Danio rerio (zebrafish): irf6
